A KEGG ortholog group

[Functional classification]
* KEGG Orthology (KO) > Brite Hierarchies > Protein families: genetic information processing > Transcription factors
* Transcription factors > Eukaryotic type > Zinc finger > Cys2His2 others

This ortholog is glass.
KEGG ortholog K09214
Symbol: GL

[Genes in model organisms]
* Drosophila melanogaster (fruit fly): gl
* Caenorhabditis elegans (nematode): che-1

[References]
* O'Neill EM et al. Functional domain analysis of glass, a zinc-finger-containing transcription factor in Drosophila. Proc Natl Acad Sci U S A 92:6557-61 (1995) PMID:7604032
* De Velasco B et al. Embryonic development of the Drosophila corpus cardiacum, a neuroendocrine gland with similarity to the vertebrate pituitary, is controlled by sine oculis and glass. Dev Biol 274:280-94 (2004) PMID:15385159
